7-cyano-7-deazaguanine biosynthesis in Bradyrhizobium sp. (strain ORS 278)

Class: Purine metabolism

Member: 7-cyano-7-deazaguanine synthase, gene queC (BRADO3849), UniProt A4YUN8, EC 6.3.4.20
  7-carboxy-7-carbaguanine + NH4(+) + 2 ATP => 7-cyano-7-carbaguanine + 2 AMP + 2 diphosphate + 2 H(+) [RHEA:27982]
  7-carboxy-7-carbaguanine + ATP + H(+) => 7-carboxyadenylyl-7-carbaguanine + diphosphate [RHEA:85175]
  7-carboxyadenylyl-7-carbaguanine + NH4(+) => 7-amido-7-carbaguanine + AMP + 2 H(+) [RHEA:85179]
  7-amido-7-carbaguanine + ATP => 7-iminomethyladenylyl-7-carbaguanine + diphosphate [RHEA:85183]
  7-iminomethyladenylyl-7-carbaguanine => 7-cyano-7-carbaguanine + AMP + H(+) [RHEA:85187]
  Cofactors: Zn(2+)
  Evidence for the pathway: by sequence model
